Lipoprotein biosynthesis (N-acyl transfer) in Wolinella succinogenes (strain ATCC 29543 / DSM 1740 / CCUG 13145 / JCM 31913 / LMG 7466 / NCTC 11488 / FDC 602W) (Vibrio succinogenes)

Class: Protein modification

Member: Apolipoprotein N-acyltransferase, gene lnt (WS0080), UniProt Q7MAR3, EC 2.3.1.269
  N-terminal S-1,2-diacyl-sn-glyceryl-L-cysteinyl-[lipoprotein] + a glycerophospholipid = N-acyl-S-1,2-diacyl-sn-glyceryl-L-cysteinyl-[lipoprotein] + a 2-acyl-sn-glycero-3-phospholipid + H(+) [RHEA:48228]
  Location: Cell inner membrane; Multi-pass membrane protein
  Function: Catalyzes the phospholipid dependent N-acylation of the N-terminal cysteine of apolipoprotein, the last step in lipoprotein maturation.
  Evidence for the pathway: by sequence model
